4alpha-formyl-5alpha-cholest-8-en-3beta-ol + 2 Fe(II)-[cytochrome b5] + O2 + H(+) = 4alpha-carboxy-5alpha-cholest-8-ene-3beta-ol + 2 Fe(III)-[cytochrome b5] + H2O
Rhea reaction RHEA:46844

Left side:
- 4alpha-formyl-5alpha-cholest-8-en-3beta-ol [4α-formyl-5α-cholest-8-en-3β-ol]: CHEBI:87054; formula C28H46O2, charge 0; SMILES CC(C)CCC[C@@H](C)[C@H]1CC[C@H]2C3=C(CC[C@]12C)[C@@]1(C)CC[C@H](O)[C@@H](C=O)[C@@H]1CC3
- O2 [dioxygen]: CHEBI:15379; formula O2, charge 0; SMILES O=O
- H(+) [hydron]: CHEBI:15378; formula H, charge 1; SMILES [H+]
- 2 x Fe(II)-[cytochrome b5]: GENERIC:10438; reactive part Fe(2+) (CHEBI:29033)
Right side:
- 4alpha-carboxy-5alpha-cholest-8-ene-3beta-ol [3β-hydroxy-5α-cholest-8-ene-4α-carboxylate]: CHEBI:87055; formula C28H45O3, charge -1; SMILES CC(C)CCC[C@@H](C)[C@H]1CC[C@H]2C3=C(CC[C@]12C)[C@@]1(C)CC[C@H](O)[C@@H](C(=O)[O-])[C@@H]1CC3
- H2O [water]: CHEBI:15377; formula H2O, charge 0; SMILES O
- 2 x Fe(III)-[cytochrome b5]: GENERIC:10439; reactive part Fe(3+) (CHEBI:29034)
Reaction SMILES (left to right): [H]C(=O)[C@@H]1[C@@H](O)CC[C@]2(C)/C3=C(\CC[C@@]12[H])[C@]1([H])CC[C@]([H])([C@H](C)CCCC(C)C)[C@@]1(C)CC3.[Fe+2].[Fe+2].O=O.[H+]>>[H][C@@]12CC[C@]([H])([C@H](C)CCCC(C)C)[C@@]1(C)CC/C1=C\2CC[C@@]2([H])[C@H](C(=O)[O-])[C@@H](O)CC[C@]12C.[Fe+3].[Fe+3].[H]O[H]
Status: approved, chemically balanced.
Comment: RHEA:46844 part of RHEA:62780
